Organism: Homo sapiens

Receptors in cell-cell communication lists:
TRPC6 (Short transient receptor potential channel 6): listed by MetaLinksDB; metabolite activation

Ligand: DG(18:0/20:4(5Z,8Z,11Z,14Z)/0:0)